A KEGG ortholog group

[Functional classification]
* KEGG Orthology (KO) > Not Included in Pathway or Brite > Unclassified: metabolism > Enzymes with EC numbers
* Enzymes > 1. Oxidoreductases > 1.6  Acting on NADH or NADPH > 1.6.3  With oxygen as acceptor > 1.6.3.5  this ortholog

This ortholog is renalase.
KEGG ortholog K18208
Symbol: RNLS
EC: 1.6.3.5

[Genes in model organisms]
* Homo sapiens (human): RNLS
* Mus musculus (house mouse): Rnls
* Arabidopsis thaliana (thale cress): AT1G55980, AT1G56000
* Rattus norvegicus (rat): Rnls
* Danio rerio (zebrafish): rnls
* Oryza sativa japonica (Japanese rice): 4334332
* Pseudomonas aeruginosa PAO1: PA4657
* Synechocystis sp. PCC 6803: sll1135

[Cross-references]
* COG: COG3380

[References]
* Milani M et al. FAD-binding site and NADP reactivity in human renalase: a new enzyme involved in blood pressure regulation. J Mol Biol 411:463-73 (2011) doi:10.1016/j.jmb.2011.06.010
* Hoag MR et al. Bacterial Renalase: Structure and Kinetics of an Enzyme with 2- and 6-Dihydro-beta-NAD(P) Oxidase Activity from Pseudomonas phaseolicola. Biochemistry 54:3791-802 (2015) doi:10.1021/acs.biochem.5b00451
